octanoyloxidanyl (Homo sapiens): relations recorded in Recon X
The pairs below are inferred automatically from reactions and complexes. Any citations are for those, not for the pair itself.

octanoyloxidanyl reacts with trans-4,5-epoxy-2(E)-decenal [PMID 11742529].